Cell Wall and Capsule (pathway)

ModelSEED model template for Gram-positive bacteria, version 7. Each reaction is followed by the functional roles that bring it into a model.

D-mannose-6-phosphate <=> D-fructose-6-phosphate (rxn00559; conditional)
  requires: Mannose-6-phosphate isomerase (EC 5.3.1.8) OR Mannose-6-phosphate isomerase, class I (EC 5.3.1.8)
D-Arabinose5-phosphate <=> D-Ribulose5-phosphate (rxn01117; conditional)
  requires: Arabinose 5-phosphate isomerase (EC 5.3.1.13) OR D-arabinose 5-phosphate isomerase (EC 5.3.1.13)
UDP-glucose + inner core oligosaccharide lipid A <=> UDP + 4 H+ + glucosyl-inner core oligosaccharide lipid A (rxn08618; conditional)
  requires: UDP-glucose:(heptosyl) LPS alpha1,3-glucosyltransferase WaaG (EC 2.4.1.-)
UDP-glucose + glucosyl-inner core oligosaccharide lipid A <=> UDP + galactosyl-glucosyl-inner core oligosaccharide lipid A (rxn08583; conditional)
  requires: Lipopolysaccharide 1,6-galactosyltransferase (EC 2.4.1.-)
UDP-glucose + galactosyl-glucosyl-inner core oligosaccharide lipid A <=> UDP + glucosyl-galactosyl-glucosyl-inner core oligosaccharide lipid A (rxn08619; conditional)
  requires: UDP-glucose:(glucosyl)lipopolysaccharide alpha-1,3-glucosyltransferase WaaO (EC 2.4.1.-) OR Lipopolysaccharide 1,3-galactosyltransferase (EC 2.4.1.44)
UDP-glucose + glucosyl-galactosyl-glucosyl-inner core oligosaccharide lipid A <=> UDP + glucosyl-glucosyl-galactosyl-glucosyl-inner core oligosaccharide lipid A (rxn08620; conditional)
  requires: UDP-galactose:(galactosyl) LPS alpha1,2-galactosyltransferase WaaW (EC 2.4.1.-) OR UDP-glucose:(glucosyl)lipopolysaccharide alpha-1,2-glucosyltransferase (EC 2.4.1.58)
ADP-L-glycero-D-manno-heptose + glucosyl-glucosyl-galactosyl-glucosyl-inner core oligosaccharide lipid A <=> ADP + core oligosaccharide lipid A (rxn08713; conditional)
  requires: Lipopolysaccharide 1,2-N-acetylglucosaminetransferase (EC 2.4.1.56)
ATP + heptosyl-heptosyl-kdo2-lipidA => ADP + 4 H+ + phospho-heptosyl-heptosyl-kdo2-lipidA (rxn08708; conditional)
  requires: Lipopolysaccharide core biosynthesis protein WaaP (EC 2.7.-.-), heptosyl-I-kinase OR Lipopolysaccharide core heptose(I) kinase RfaP
ADP-L-glycero-D-manno-heptose + phospho-heptosyl-heptosyl-kdo2-lipidA <=> ADP + heptosyl-phospho-heptosyl-heptosyl-kdo2-lipidA (rxn08712; conditional)
  requires: Lipopolysaccharide heptosyltransferase III (EC 2.4.1.-) OR Lipopolysaccharide core heptosyltransferase III
ATP + heptosyl-phospho-heptosyl-heptosyl-kdo2-lipidA => ADP + H+ + phospho-heptosyl-phospho-heptosyl-heptosyl-kdo2-lipidA (rxn08709; conditional)
  requires: Lipopolysaccharide core biosynthesis protein RfaY OR Lipopolysaccharide core heptose(II) kinase RfaY
CMP-KDO + phospho-heptosyl-phospho-heptosyl-heptosyl-kdo2-lipidA <=> CMP + H+ + kdo-phospho-heptosyl-phospho-heptosyl-heptosyl-kdo2-lipidA (rxn08954; conditional)
  requires: Lipopolysaccharide core biosynthesis protein RfaZ
3 H+ + kdo2-lipid a + ADP-L-glycero-D-manno-heptose <=> ADP + heptosyl-kdo2-lipidA (rxn08710; conditional)
  requires: Lipopolysaccharide heptosyltransferase I (EC 2.4.1.-) OR Lipopolysaccharide core heptosyltransferase I
45 UDPglucuronate + 45 UDP-N-acetyl-D-galactosamine <=> 45 UDP + 45 UMP + teichuronic acid (GlcA+GalNac, 45 repeating unit) (rxn09996; conditional)
  requires: Putative teichuronic acid biosynthesis glycosyl transferase TuaH AND Teichuronic acid biosynthesis protein TuaF AND Putative teichuronic acid biosynthesis glycosyl transferase TuaC AND Putative N-acetylgalactosaminyl-diphosphoundecaprenol glucuronosyltransferase AND Teichuronic acid biosynthesis protein TuaB AND Teichuronic acid biosynthesis protein TuaE, putative secreted polysaccharide polymerase
45 ATP + 45 D-Alanine + Prenol-45n teichoic acid => 45 PPi + 45 AMP + 90 H+ + Prenol-45n teichoic acid-alanine substituted (rxn10191; conditional)
  requires: D-alanyl transfer protein DltB AND Poly(glycerophosphate chain) D-alanine transfer protein DltD AND D-alanine--poly(phosphoribitol) ligase subunit 2 (EC 6.1.1.13) AND D-alanine--poly(phosphoribitol) ligase subunit 1 (EC 6.1.1.13)
45 UDP-glucose + Prenol-45n teichoic acid <=> 45 UDP + Prenol-45n teichoic acid-glucose substituted (rxn10193; conditional)
  requires: Poly(glycerol-phosphate) alpha-glucosyltransferase (EC 2.4.1.52)
H2O + 30 UDP-glucose + 30 UDP-N-acetyl-D-galactosamine <=> 30 UDP + 30 H+ + 30 UMP + tcam (rxn10197; conditional)
  requires: Minor teichoic acid biosynthesis protein GgaB OR Minor teichoic acid biosynthesis protein GgaA
UDP-glucose + 1,2-Diacyl-sn-glycerol dihexadecanoyl <=> UDP + Monoglucosyl-1,2 dipalmitoylglycerol (rxn10280; conditional)
  requires: diglucosyldiacylglycerol synthase (LTA membrane anchor synthesis)
UDP-glucose + Monoglucosyl-1,2 dipalmitoylglycerol <=> UDP + Diglucosyl-1,2 dipalmitoylglycerol (rxn10271; conditional)
  requires: diglucosyldiacylglycerol synthase (LTA membrane anchor synthesis)
UDP-glucose + 1,2-Diacyl-sn-glycerol ditetradecanoyl <=> UDP + Monoglucosyl-1,2 dimyristoylglycerol (rxn10281; conditional)
  requires: diglucosyldiacylglycerol synthase (LTA membrane anchor synthesis)
UDP-glucose + Monoglucosyl-1,2 dimyristoylglycerol <=> UDP + Diglucosyl-1,2 dimyristoylglycerol (rxn10272; conditional)
  requires: diglucosyldiacylglycerol synthase (LTA membrane anchor synthesis)
UDP-glucose + 1,2-Diacyl-sn-glycerol dioctadecanoyl <=> UDP + Monoglucosyl-1,2 distearoylglycerol (rxn10282; conditional)
  requires: diglucosyldiacylglycerol synthase (LTA membrane anchor synthesis)
UDP-glucose + Monoglucosyl-1,2 distearoylglycerol <=> UDP + Diglucosyl-1,2 distearoylglycerol (rxn10273; conditional)
  requires: diglucosyldiacylglycerol synthase (LTA membrane anchor synthesis)
UDP-glucose + 1,2-Diisoheptadecanoyl-sn-glycerol <=> UDP + Monoglucosyl-1,2 diisoheptadecanoylglycerol (rxn10283; conditional)
  requires: diglucosyldiacylglycerol synthase (LTA membrane anchor synthesis)
UDP-glucose + Monoglucosyl-1,2 diisoheptadecanoylglycerol <=> UDP + Diglucosyl-1,2 diisoheptadecanoylglycerol (rxn10274; conditional)
  requires: diglucosyldiacylglycerol synthase (LTA membrane anchor synthesis)
UDP-glucose + 1,2-Dianteisoheptadecanoyl-sn-glycerol <=> UDP + Monoglucosyl-1,2 dianteisoheptadecanoylglycerol (rxn10284; conditional)
  requires: diglucosyldiacylglycerol synthase (LTA membrane anchor synthesis)
UDP-glucose + Monoglucosyl-1,2 dianteisoheptadecanoylglycerol <=> UDP + Diglucosyl-1,2 dianteisoheptadecanoylglycerol (rxn10275; conditional)
  requires: diglucosyldiacylglycerol synthase (LTA membrane anchor synthesis)
UDP-glucose + 1,2-Diisotetradecanoyl-sn-glycerol <=> UDP + Monoglucosyl-1,2 diisotetradecanoylglycerol (rxn10285; conditional)
  requires: diglucosyldiacylglycerol synthase (LTA membrane anchor synthesis)
UDP-glucose + Monoglucosyl-1,2 diisotetradecanoylglycerol <=> UDP + Diglucosyl-1,2 diisotetradecanoylglycerol (rxn10276; conditional)
  requires: diglucosyldiacylglycerol synthase (LTA membrane anchor synthesis)
UDP-glucose + 1,2-Diisopentadecanoyl-sn-glycerol <=> UDP + Monoglucosyl-1,2 diisopentadecanoylglycerol (rxn10286; conditional)
  requires: diglucosyldiacylglycerol synthase (LTA membrane anchor synthesis)
UDP-glucose + Monoglucosyl-1,2 diisopentadecanoylglycerol <=> UDP + Diglucosyl-1,2 diisopentadecanoylglycerol (rxn10277; conditional)
  requires: diglucosyldiacylglycerol synthase (LTA membrane anchor synthesis)
UDP-glucose + 1,2-Dianteisopentadecanoyl-sn-glycerol <=> UDP + Monoglucosyl-1,2 dianteisopentadecanoylglycerol (rxn10287; conditional)
  requires: diglucosyldiacylglycerol synthase (LTA membrane anchor synthesis)
UDP-glucose + Monoglucosyl-1,2 dianteisopentadecanoylglycerol <=> UDP + Diglucosyl-1,2 dianteisopentadecanoylglycerol (rxn10278; conditional)
  requires: diglucosyldiacylglycerol synthase (LTA membrane anchor synthesis)
UDP-glucose + 1,2-Diisohexadecanoyl-sn-glycerol <=> UDP + Monoglucosyl-1,2 diisohexadecanoylglycerol (rxn10288; conditional)
  requires: diglucosyldiacylglycerol synthase (LTA membrane anchor synthesis)
UDP-glucose + Monoglucosyl-1,2 diisohexadecanoylglycerol <=> UDP + Diglucosyl-1,2 diisohexadecanoylglycerol (rxn10279; conditional)
  requires: diglucosyldiacylglycerol synthase (LTA membrane anchor synthesis)
24 UDP-glucose + Palmitoyllipoteichoic acid (n=24), linked, unsubstituted <=> 24 UDP + Palmitoyllipoteichoic acid (n=24), linked, glucose substituted (rxn10298; conditional)
  requires: Poly(glycerol-phosphate) alpha-glucosyltransferase (EC 2.4.1.52) OR Poly(glycerol-phosphate) alpha-glucosyltransferase GftA (EC 2.4.1.52)
24 UDP-glucose + Myristoyllipoteichoic acid (n=24), linked, unsubstituted <=> 24 UDP + Myristoyllipoteichoic acid (n=24), linked, glucose substituted (rxn10299; conditional)
  requires: Poly(glycerol-phosphate) alpha-glucosyltransferase (EC 2.4.1.52) OR (Poly(glycerol-phosphate) alpha-glucosyltransferase GftA (EC 2.4.1.52) AND Probable poly(Glycerol-phosphate) alpha-glucosyltransferase (EC 2.4.1.52))
24 UDP-glucose + Stearoyllipoteichoic acid (n=24), linked, unsubstituted <=> 24 UDP + Stearoyllipoteichoic acid (n=24), linked, glucose substituted (rxn10300; conditional)
  requires: Poly(glycerol-phosphate) alpha-glucosyltransferase (EC 2.4.1.52) OR (Poly(glycerol-phosphate) alpha-glucosyltransferase GftA (EC 2.4.1.52) AND Probable poly(Glycerol-phosphate) alpha-glucosyltransferase (EC 2.4.1.52))
24 UDP-glucose + Isoheptadecanoyllipoteichoic acid (n=24), linked, unsubstituted <=> 24 UDP + Isoheptadecanoyllipoteichoic acid (n=24), linked, glucose substituted (rxn10301; conditional)
24 UDP-glucose + Anteisoheptadecanoyllipoteichoic acid (n=24), linked, unsubstituted <=> 24 UDP + Anteisoheptadecanoyllipoteichoic acid (n=24), linked, glucose substituted (rxn10302; conditional)
24 UDP-glucose + Isotetradecanoyllipoteichoic acid (n=24), linked, unsubstituted <=> 24 UDP + Isotetradecanoyllipoteichoic acid (n=24), linked, glucose substituted (rxn10303; conditional)
  requires: Poly(glycerol-phosphate) alpha-glucosyltransferase (EC 2.4.1.52) OR (Poly(glycerol-phosphate) alpha-glucosyltransferase GftA (EC 2.4.1.52) AND Probable poly(Glycerol-phosphate) alpha-glucosyltransferase (EC 2.4.1.52))
24 UDP-glucose + Isopentadecanoyllipoteichoic acid (n=24), linked, unsubstituted <=> 24 UDP + Isopentadecanoyllipoteichoic acid (n=24), linked, glucose substituted (rxn10304; conditional)
24 UDP-glucose + Anteisopentadecanoyllipoteichoic acid (n=24), linked, unsubstituted <=> 24 UDP + Anteisopentadecanoyllipoteichoic acid (n=24), linked, glucose substituted (rxn10305; conditional)
24 UDP-glucose + Isohexadecanoyllipoteichoic acid (n=24), linked, unsubstituted <=> 24 UDP + Isohexadecanoyllipoteichoic acid (n=24), linked, glucose substituted (rxn10306; conditional)
  requires: Poly(glycerol-phosphate) alpha-glucosyltransferase (EC 2.4.1.52) OR (Poly(glycerol-phosphate) alpha-glucosyltransferase GftA (EC 2.4.1.52) AND Probable poly(Glycerol-phosphate) alpha-glucosyltransferase (EC 2.4.1.52))
24 ATP + 24 D-Alanine + Palmitoyllipoteichoic acid (n=24), linked, unsubstituted => 24 PPi + 24 AMP + 48 H+ + Palmitoyllipoteichoic acid (n=24), linked, D-alanine substituted (rxn10316; conditional)
  requires: Poly(glycerophosphate chain) D-alanine transfer protein DltD
24 ATP + 24 D-Alanine + Myristoyllipoteichoic acid (n=24), linked, unsubstituted => 24 PPi + 24 AMP + 50 H+ + Myristoyllipoteichoic acid (n=24), linked, D-alanine substituted (rxn10317; conditional)
  requires: Poly(glycerophosphate chain) D-alanine transfer protein DltD
24 ATP + 24 D-Alanine + Stearoyllipoteichoic acid (n=24), linked, unsubstituted => 24 PPi + 24 AMP + 48 H+ + Stearoyllipoteichoic acid (n=24), linked, D-alanine substituted (rxn10318; conditional)
  requires: Poly(glycerophosphate chain) D-alanine transfer protein DltD
24 ATP + 24 D-Alanine + Isoheptadecanoyllipoteichoic acid (n=24), linked, unsubstituted => 24 PPi + 24 AMP + 48 H+ + Isoheptadecanoyllipoteichoic acid (n=24), linked, D-alanine substituted (rxn10319; conditional)
  requires: Poly(glycerophosphate chain) D-alanine transfer protein DltD
24 ATP + 24 D-Alanine + Anteisoheptadecanoyllipoteichoic acid (n=24), linked, unsubstituted => 24 PPi + 24 AMP + 48 H+ + Anteisoheptadecanoyllipoteichoic acid (n=24), linked, D-alanine substituted (rxn10320; conditional)
  requires: Poly(glycerophosphate chain) D-alanine transfer protein DltD
24 ATP + 24 D-Alanine + Isotetradecanoyllipoteichoic acid (n=24), linked, unsubstituted => 24 PPi + 24 AMP + 48 H+ + Isotetradecanoyllipoteichoic acid (n=24), linked, D-alanine substituted (rxn10321; conditional)
  requires: Poly(glycerophosphate chain) D-alanine transfer protein DltD
24 ATP + 24 D-Alanine + Isopentadecanoyllipoteichoic acid (n=24), linked, unsubstituted => 24 PPi + 24 AMP + 48 H+ + Isopentadecanoyllipoteichoic acid (n=24), linked, D-alanine substituted (rxn10322; conditional)
  requires: Poly(glycerophosphate chain) D-alanine transfer protein DltD
24 ATP + 24 D-Alanine + Anteisopentadecanoyllipoteichoic acid (n=24), linked, unsubstituted => 24 PPi + 24 AMP + 47 H+ + Anteisopentadecanoyllipoteichoic acid (n=24), linked, D-alanine substituted (rxn10323; conditional)
  requires: Poly(glycerophosphate chain) D-alanine transfer protein DltD
24 ATP + 24 D-Alanine + Isohexadecanoyllipoteichoic acid (n=24), linked, unsubstituted => 24 PPi + 24 AMP + 48 H+ + Isohexadecanoyllipoteichoic acid (n=24), linked, D-alanine substituted (rxn10324; conditional)
  requires: Poly(glycerophosphate chain) D-alanine transfer protein DltD
H+ [extracellular] + Glucuronate [extracellular] <=> H+ [cytosol] + Glucuronate [cytosol] (rxn05574; conditional)
  requires: Hexuronate transporter
H+ [extracellular] + D-Galacturonate [extracellular] <=> H+ [cytosol] + D-Galacturonate [cytosol] (rxn05673; conditional)
  requires: Hexuronate transporter